Fatty acid degradation in Gloeocapsopsis dulcis
Subsystem of Moore2023 - Gloeocapsopsis dulcis model  (BioModels MODEL2303050001), a genome-scale metabolic model of Gloeocapsopsis dulcis. It holds 11 reactions.
The model assigns no subsystems; reactions are grouped by the KEGG pathway of their KEGG reaction, so a group may be only a fragment of its pathway.

1. Glutaryl-CoA:(acceptor) 2,3-oxidoreductase (decarboxylating), EC 1.3.99.7
   FAD + H+ + Glutaryl-CoA → CO2 + Crotonyl-CoA + FADH2  (cytosol)

2. Butanoyl-CoA:oxygen 2-oxidoreductase, EC 1.3.99.-, 1.3.8.1, 1.3.3.6, 1.3.99.2, 1.3.99.3
   Crotonyl-CoA + FADH2 → FAD + H+ + Butyryl-CoA  (cytosol)

3. (S)-3-Hydroxybutanoyl-CoA:NAD+ oxidoreductase, EC 1.1.1.211, 1.1.1.35
   NAD + (S)-3-Hydroxybutyryl-CoA ⇌ NADH + H+ + Acetoacetyl-CoA  (cytosol)

4. Octanoyl-CoA:oxygen 2-oxidoreductase, EC 1.3.99.3, 1.3.99.13, 1.3.99.-, 1.3.3.6
   FAD + H+ + Octanoyl-CoA ⇌ FADH2 + (2E)-Octenoyl-CoA  (cytosol)

5. (S)-Hydroxyhexanoyl-CoA:NAD+ oxidoreductase, EC 1.1.1.211, 1.1.1.35
   NAD + (S)-Hydroxyhexanoyl-CoA ⇌ NADH + H+ + 3-Oxohexanoyl-CoA  (cytosol)

6. Hexanoyl-CoA:(acceptor) 2,3-oxidoreductase, EC 1.3.99.-, 1.3.8.1, 1.3.99.13, 1.3.3.6, 1.3.99.3
   FAD + H+ + Hexanoyl-CoA ⇌ FADH2 + (2E)-Hexenoyl-CoA  (cytosol)

7. Palmitate:CoA ligase (AMP-forming), EC 6.2.1.3
   ATP + CoA + Palmitate → PPi + AMP + H+ + Palmitoyl-CoA  (cytosol)

8. Palmitoyl-CoA:oxygen 2-oxidoreductase, EC 1.3.99.-, 1.3.99.13, 1.3.8.9, 1.3.3.6, 1.3.99.3
   FAD + H+ + Palmitoyl-CoA ⇌ FADH2 + (2E)-Hexadecenoyl-CoA  (cytosol)

9. Tetradecanoyl-CoA:(acceptor) 2,3-oxidoreductase, EC 1.3.99.3, 1.3.99.13, 1.3.99.-, 1.3.3.6
   FAD + H+ + Myristoyl-CoA ⇌ FADH2 + (2E)-Tetradecenoyl-CoA  (cytosol)

10. Decanoyl-CoA:(acceptor) 2,3-oxidoreductase, EC 1.3.99.3, 1.3.99.13, 1.3.99.-, 1.3.3.6
   FAD + H+ + Decanoyl-CoA ⇌ FADH2 + (2E)-Decenoyl-CoA  (cytosol)

11. Lauroyl-CoA:(acceptor) 2,3-oxidoreductase, EC 1.3.99.3, 1.3.99.13, 1.3.99.-, 1.3.3.6
   FAD + H+ + Lauroyl-CoA ⇌ FADH2 + (2E)-Dodecenoyl-CoA  (cytosol)